Organism: Rattus norvegicus
Source: CORUM 5.0

Subunits:
Actb
Iqgap1
Vim

Complex: Actb-Iqgap1-Vim complex